twist1b (ZFIN:ZDB-GENE-050417-357)
Organism: Danio rerio
Type: Gene Ontology causal activity model

Annotated activities:
- twist1b has cis-regulatory region sequence-specific DNA binding; input fli1 [PMID 22589745]
- twist1b acts causally upstream of or within pharyngeal system development [PMID 22589745]
- twist1b acts causally upstream of or within sprouting angiogenesis [PMID 27245171]
- twist1b acts causally upstream of or within regulation of bone mineralization [PMID 22087291]
- twist1b acts causally upstream of or within dorsal/ventral pattern formation [PMID 22087291]